Organism: Homo sapiens

Regulation collected from pathway and interaction resources:
Signalling regulators without a cited paper, each activates [this gene product]: PAK1 [Wang]
AR (Androgen receptor) regulates transcription of [this gene product] [HTRIdb; PMID 20610535]

Intercellular roles and location: intracellular

Target: NACC2
Identifier: Q96BF6
Protein name: Nucleus accumbens-associated protein 2